100 frequent associations obtained after p value cut off in BLCA with CDCOCA
CDCOCA: A statistical method to define complexity dependence of co-occuring chromosomal aberrations. Nitin Kumar, et al. BMC Med Genomics. 2011;4:21-21. PMC3061884, F7

100 frequent associations obtained after p value cut off in BLCA with CDCOCA. Pathway associations for presumptive target genes from the 100 most frequent associations in BLCA obtained after p value cut-off are shown. TGF-beta signaling genes (blue triangles) and genes from cellular apoptotic pathways (red triangles) present in these genetic locations are displayed. Gains are represented with prefix "g" and green color circles whereas losses with prefix "l" and orange circles. Associations were drawn using cytoscape [].

Automatic matches of the figure's words to Homo sapiens gene names (unchecked): OCLN, PPP3CC, PSMD2, FNTA, SMAD7, PAK2
